4-mercaptobutanoate (cpd31530) in ModelSEED biochemistry

formula C4H7O2S, charge -1, mass 119.158; SMILES O=C([O-])CCCS; InChIKey DTRIDVOOPAQEEL-UHFFFAOYSA-M

Synonyms: 4-mercaptobutanoic acid; 4-mercaptobutyrate; 4-sulfanylbutanoate; 4-sulfanylbutyrate; 4-thiobutanoic acid; 4-thiobutyric acid; gamma-mercaptobutanoate; gamma-mercaptobutyrate

MetaCyc CPD-16589; ChEBI 138358

Consumed in:
- NAD + 2 4-mercaptobutanoate <=> NADH + H+ + 3-carboxypropyl disulfide (rxn45518, EC 1.8.1.20)
- O2 + 4-mercaptobutanoate => H2O + H+ + 4-oxo-4-sulfanylbutanoate (rxn46040)